Participants:
- 1,2-di-(9Z-octadecenoyl)-sn-glycerol [1,2-dioleoyl-sn-glycerol]: CHEBI:52333; formula C39H72O5, charge 0; SMILES CCCCCCCC/C=C\CCCCCCCC(=O)OC[C@H](CO)OC(=O)CCCCCCC/C=C\CCCCCCCC
- CTP [CTP(4−)]: CHEBI:37563; formula C9H12N3O14P3, charge -4; SMILES Nc1ccn([C@@H]2O[C@H](COP(=O)([O-])OP(=O)([O-])OP(=O)([O-])[O-])[C@@H](O)[C@H]2O)c(=O)n1
- 1,2-di-(9Z-octadecenoyl)-sn-glycero-3-phosphate [1,2-dioleoyl-sn-glycero-3-phosphate(2−)]: CHEBI:74546; formula C39H71O8P, charge -2; SMILES CCCCCCCC/C=C\CCCCCCCC(=O)OC[C@H](COP(=O)([O-])[O-])OC(=O)CCCCCCC/C=C\CCCCCCCC
- CDP [CDP(3−)]: CHEBI:58069; formula C9H12N3O11P2, charge -3; SMILES Nc1ccn([C@@H]2O[C@H](COP(=O)([O-])OP(=O)([O-])[O-])[C@@H](O)[C@H]2O)c(=O)n1
- H(+) [hydron]: CHEBI:15378; formula H, charge 1; SMILES [H+]
Reaction SMILES (left to right): CCCCCCCC/C=C\CCCCCCCC(=O)OC[C@H](CO)OC(=O)CCCCCCC/C=C\CCCCCCCC.NC1=NC(=O)N([C@@H]2O[C@H](COP(=O)([O-])OP(=O)([O-])OP(=O)([O-])[O-])[C@@H](O)[C@H]2O)C=C1>>CCCCCCCC/C=C\CCCCCCCC(=O)OC[C@H](COP(=O)([O-])[O-])OC(=O)CCCCCCC/C=C\CCCCCCCC.NC1=NC(=O)N([C@@H]2O[C@H](COP(=O)([O-])OP(=O)([O-])[O-])[C@@H](O)[C@H]2O)C=C1.[H+]
Status: approved, chemically balanced.

Enzymes curated in Swiss-Prot (1 proteins, 1 organisms):
- Saccharomyces cerevisiae (strain ATCC 204508 / S288c) (Baker's yeast): DGK1, CTP-dependent diacylglycerol kinase 1 (Q12382; physiological direction left-to-right; experimental; PMID:18458076)

Literature: PMID:18458076

These participants make up RHEA:43656: 1,2-di-(9Z-octadecenoyl)-sn-glycerol + CTP = 1,2-di-(9Z-octadecenoyl)-sn-glycero-3-phosphate + CDP + H(+)
